Compound: (1S,3R)-3-(2,2-Dichloroethenyl)-2,2-dimethylcyclopropanecarboxylate
KEGG compound C19844

## Reactions
  trans-Permethrin + H2O <=> (3-Phenoxyphenyl)methanol + (1S,3R)-3-(2,2-Dichloroethenyl)-2,2-dimethylcyclopropanecarboxylate (R09724, EC 3.1.1.88)
